Regulon: Mur regulon
Species: Paracoccus denitrificans PD1222
Database: RegPrecise 3
Biological process: Manganese homeostasis
Effector: Manganese ion, (Mn2+)
Regulator family: FUR
Regulator locus tag: Pden_1260
Regulog: Mur - Rhodobacterales
Regulator type: Transcription factor
Regulation mode: repressor
Size: 5 genes in 2 operons
Method: comparative genomics reconstruction; positions are relative to the first gene's start codon

Regulated operons:
- mur. Sites: TCTGCGAACCATTCTCAAC at -64 (score 4.6); GTTGCAATTTCTTCGCATC at -35 (score 4.6). Genes: mur (Pden_1260): Manganese uptake regulation protein Mur.
- sitA-sitB-sitC-sitD. Sites: GATGCGAAGAAATTGCAAC at -89 (score 4.6); GTTGAGAATGGTTCGCAGA at -60 (score 4.6). Genes: sitA (Pden_1259): Manganese ABC transporter, periplasmic-binding protein SitA; sitB (Pden_1258): Manganese ABC transporter, ATP-binding protein SitB; sitC (Pden_1257): Manganese ABC transporter, inner membrane permease protein SitC; sitD (Pden_1256): Manganese ABC transporter, inner membrane permease protein SitD.
